A KEGG ortholog group

## Reactions catalysed
  L-Lysine + Oxygen + NADPH + H+ <=> N6-Hydroxy-L-lysine + NADP+ + H2O (R00448)

## Pathways
  Biosynthesis of various siderophores (map00975)
  Metabolic pathways (map01100)
  Biosynthesis of secondary metabolites (map01110)
  Microbial metabolism in diverse environments (map01120)

## Modules
  Aerobactin biosynthesis, lysine => aerobactin (M00918)

## Functional classification
  Enzymes > 1. Oxidoreductases > 1.14  Acting on paired donors, with incorporation or reduction of molecular oxygen > 1.14.13  With NADH or NADPH as one donor, and incorporation of one atom of oxygen into the other donor > 1.14.13.59  L-lysine N6-monooxygenase (NADPH)

This ortholog is lysine N6-hydroxylase.
KEGG ortholog K03897
Symbol: iucD
EC: 1.14.13.59

## Cross-references
  COG: COG3486
  GO: 0047091

## References
  de Lorenzo V et al. Aerobactin biosynthesis and transport genes of plasmid ColV-K30 in Escherichia coli K-12. J Bacteriol 165:570-8 (1986) PMID:2935523
